A compound

[Properties]
- Formula: C13H18O4(C5H8)n

[Reactions]
- 5-Methoxy-2-methyl-3-(all-trans-polyprenyl)benzene-1,4-diol + Reduced acceptor + Oxygen <=> this compound + Acceptor + H2O (R12067, EC 1.14.99.60)
- S-Adenosyl-L-methionine + this compound <=> S-Adenosyl-L-homocysteine + Ubiquinol (R12657, EC 2.1.1.64)
- 5-Methoxy-2-methyl-3-(all-trans-polyprenyl)benzene-1,4-diol + Prephenate + Acceptor <=> this compound + Phenylpyruvate + CO2 + Reduced acceptor (R13441, EC 1.97.1.15)

[Pathways]
- Ubiquinone and other terpenoid-quinone biosynthesis (map00130)
- Metabolic pathways (map01100)
- Biosynthesis of secondary metabolites (map01110)
- Biosynthesis of cofactors (map01240)

[Modules]
- Ubiquinone biosynthesis, prokaryotes, chorismate (+ polyprenyl-PP) => ubiquinol (M00117)
- Ubiquinone biosynthesis, O2-independent, prokaryotes, chorismate (+ polyprenyl-PP) => ubiquinol (M00989)

[Classification]
- Lipids > PR  Prenol lipids > PR02 Quinones and hydroquinones > PR0201 Ubiquinones

This compound is 3-Demethylubiquinol.
KEGG compound C21860
Also called: 3-Methoxy-6-methyl-5-(all trans-polyprenyl)benzene-1,2,4-triol; 3-Demethylubiquinol-n; 3-Hydroxy-2-methoxy-5-methyl-6-(all-trans-polyprenyl)-1,4-benzoquinol

[Comment]
- Generic compound in reaction hierarchy
- n=5-9

[Cross-references]
- PubChem: 375580952
